Relations of Homo sapiens SCARA3 in Comparative Toxicogenomics Database, through Pathway Commons
Pathway Commons computed the links between genes from records about chemicals. Many just mean that two genes share a chemical or a treatment in the cited papers.

SCARA3 has its expression controlled by CFTR [PMID 33206642]; INS [PMID 28628672]; NOG [PMID 27188386]; PPARA [PMID 19710929].
SCARA3 is affected by 2,3,7,8-tetrachlorodibenzodioxine [PMID 26290441, 29704546]; 2-palmitoylglycerol [PMID 37199045]; 3-isobutyl-1-methyl-7H-xanthine [PMID 28628672]; 5-aza-2'-deoxycytidine [PMID 18676679]; Arsenic Trioxide [PMID 26705709]; CH-223191 [PMID 29704546]; Copper [PMID 20971185]; Delta(9)-tetrahydrocannabinol [PMID 29691375]; N(alpha)-methyl-L-tryptophan [PMID 31054353]; Silver [PMID 28959546]; Zinc deficiency [PMID 16870260]; acrylamide [PMID 32763439]; aflatoxin B1 [PMID 27153756]; avobenzone [PMID 31016361]; benzo[a]pyrene [PMID 26238291, 30157460, 32234424]; benzo[a]pyrene diol epoxide I [PMID 19150397]; bisphenol A [PMID 25181051, 28628672, 29718440, 30903817]; butan-1-ol [PMID 29432896]; butanal [PMID 26079696]; calcitriol [PMID 21592394]; cerium trichloride [PMID 28954213]; cisplatin [PMID 27392435]; cobalt dichloride [PMID 19320972, 19376846]; dexamethasone [PMID 25047013, 28628672]; diallyl trisulfide [PMID 34995734].
SCARA3 is affected by disodium selenite [PMID 18676679]; dorsomorphin [PMID 27188386]; entinostat [PMID 27188386]; hydroquinone [PMID 31256213]; indometacin [PMID 28628672]; isobutanol [PMID 29432896]; methylmercury chloride [PMID 28001369, 29581082]; mono(2-ethylhexyl) phthalate [PMID 23360888]; paraquat [PMID 23315990]; perfluorononanoic acid [PMID 32588087]; phenylmercury acetate [PMID 27188386]; pirinixic acid [PMID 19710929]; quercetin [PMID 20596804]; sodium arsenite [PMID 34032870]; temozolomide [PMID 31758290]; testosterone [PMID 21592394]; thapsigargin [PMID 19442820]; urethane [PMID 28818685]; valproic acid [PMID 17963808, 23179753, 24383497, 25979313, 26272509, 27188386 and 2 more]; zinc dichloride [PMID 16870260].